Mitochondrial transfer in AML
Mitochondria transfer: intercellular communication and tumor microenvironment dynamics. Manru Zhang, et al. Cell Commun Signal. 2026;24(NA). PMC13151096, F3

Mechanism of mitochondrial transfer in AML. This figure illustrates the metabolic hijacking pathway of AML cells in the BMSCs smicroenvironment: AML acquires mitochondria from BMSCs through TNTs and endocytosis, activated by ROS signals mediated by NOX2, and involves dynamic regulation of ICAM-1 adhesion molecules and actin; after exogenous mitochondrial integration, OXPHOS is enhanced, activating the AKT/mTOR pathway to drive cell proliferation; NOX2 specifically regulates the NF-κB-Bcl-2 anti-apoptotic pathway in AML, highlighting the survival advantage of AML in selectively exploiting mitochondria

Text mining of the figure suggests these Homo sapiens genes: ICAM1, PTEN, MTOR
